MNXR132257: subtilisin

Reaction: N-Acetyl-3,4,-dihydroxy-L-phenylalanine (MNXM168427) + methanol (MNXM729799) = N-Acetyl-3,4,-dihydroxy-L-phenylalanine methyl ester (MNXM168428) + H2O (WATER)
Not balanced or not checked.
EC numbers: 3.4.21.62 (subtilisin)

The same reaction in each source database:
- SABIO-RK 13706: H2O + N-Acetyl-3,4,-dihydroxy-L-phenylalanine methyl ester = Methanol + N-Acetyl-3,4,-dihydroxy-L-phenylalanine
